Decrease, surfactant leads to Reduced, mucosal defense
Key event relationship 1547, AOP-Wiki
Upstream event: Decrease, surfactant
Downstream event: Reduced, mucosal defense

Part of:
- Helicobacter pylori to gastric ulcer (AOP 229)